jasmonic acid biosynthesis

Organism: Arabidopsis thaliana
Source: AraCyc PMN 17

Identifier: PWY-735
Pathway class: Fatty Acid Derivative Biosynthesis; Jasmonate Biosynthesis
Linked pathways: (-)-jasmonate -> jasmonoyl-amino acid conjugates biosynthesis I -> hydroxyjasmonate sulfate biosynthesis
References: PMID 11287667, 11607536, 10066616, 11607107, 1594598, 17085685, 17513307, 19716757, 19349968, 8074303, 17291501

Summary:
Supporting evidence for this pathway in Arabidopsis thaliana col: This pathway is on the list of Common Viridiplantae Pathways (CVP) generated for the COMET project, which includes pathways that are thought to be present in all or most Viridiplantae species including algae. All UPP pathways are automatically imported into databases regardless of Pathologic predictions. Summary from MetaCyc: General Background The jasmonates are a group of important phytohormones, structurally similar to animal prostaglandins and ubiquitous in the plant kingdom. Many forms exist, based on the structure of Jasmonate (jasmonic acid, JA). The jasmonates act as regulatory molecules in many developmental processes that include fertility, sex determination, root elongation and fruit ripening. They are also potent signals activating plant defenses against pathogens, herbivory, wounding and abiotic stress. The jasmonate regulation system includes the COI1 receptor protein and several JAZ (JAsmonate ZIM domain) repressors, which, in the absence of jasmonate, are bound to the MYC2 transcription factors, preventing transcription. In the presence of active jasmonate molecules, COI1 interacts with the JAZ repressors, causing their ubiquitylation. The ubiquitylated repressors are targeted for proteasome degradation, releasing the MYC2 transcription factors and activating transcription [PMID 19716757]. Only two of the four stereoisomers of jasmonate occur naturally: (+)-7-epi-jasmonate and (-)-jasmonate [PMID 8074303, 19349968]. These two forms are present in equilibrium within cells and can interconvert spontaneously through epimerization [PMID 8074303, 19349968]. The exact ratio of these stereoisomers within a cell has not been conclusively determined, and it may vary based on species, cell type, and physiological state. But, in the systems tested so far, (-)-jasmonate is found at higher levels than (+)-7-epi-jasmonate [PMID 19349968]. The biological activity of these stereoisomers can be quite different [PMID 8074303]. In addition, enzymes involved in JA metabolism may have different preferences for the different stereoisomers [PMID 17291501]. About This Pathway Jasmonate biosynthesis starts with the conversion of α-linolenate to (9S,13S,15Z)-12-oxophyto-10,15-dienoate (OPDA) in the chloroplast, by sequential actions of EC 1.13.11.12 (LOX), EC 4.2.1.92 (AOS) and EC 5.3.99.6 (AOC). Once formed, OPDA needs to be transported from the chloroplast into the peroxisome, where it is reduced by EC 1.3.1.42 to give rise to (9S,13S,15Z)-12-oxo-10,11-dihydrophyto-15-enoate (OPC8). OPC8 is attached to coenzyme A and undergoes three cycles of β oxidation, resulting in shortening of the octanoate side chain by six carbons. The steps of β oxidation are catalyzed by three core enzymes acyl-CoA oxidase (ACX1), multifunctional protein containing 2-trans-enoyl-CoA hydratase and 3-hydroxyacyl-CoA dehydrogenase activities (AIM1), and 3-ketoacyl-CoA thiolase (KAT2). At the end of β oxidation, (+)-7-epi-jasmonoyl-CoA is hydrolyzed to form free (+)-7-epi-jasmonate, which spontaneously epimerizes to form (-)-jasmonate.

Reaction steps:
1. dioxygen + α-linolenate => 13(S)-HpOTre (EC 1.13.11.12; RXN-1321)
   enzyme: linolenate 13S-lipoxygenase, encoded by LOX4 (AT1G72520), LOX3 (AT1G17420); evidence: PMID 18949503, 17369372, 7567995. Note: The Arabidopsis genome has six predicted lipoxygenases. In vitro enzyme assay indicated that AtLOX-1 and AtLOX-5 are 9S-lipoxygenases which oxygenated both linoleate and linolenate with similar activities, whereas AtLOX-2, AtLOX-3, AtLOX-4 and AtLOX-6 are 13S-lipoxygenases with preferred activities towards linolenate [PMID 18949503]. Gene expression analysis suggested a role in lateral root development for AtLOX-1 and ATLOX-5 [PMID 17369372]. The absence of wound-induced jasmonic acid accumulation in LOX2 antisense plants indicated LOX2 is required for jasmonic acid synthesis [PMID 7567995].
   enzyme: linolenate 13S-lipoxygenase, encoded by LOX2 (AT3G45140), LOX6 (AT1G67560); located in chloroplast; evidence: PMID 18949503, 17369372, 7567995. Note: The Arabidopsis genome has six predicted lipoxygenases. In vitro enzyme assay indicated that AtLOX-1 and AtLOX-5 are 9S-lipoxygenases which oxygenated both linoleate and linolenate with similar activities, whereas AtLOX-2, AtLOX-3, AtLOX-4 and AtLOX-6 are 13S-lipoxygenases with preferred activities towards linolenate [PMID 18949503]. Gene expression analysis suggested a role in lateral root development for AtLOX-1 and ATLOX-5 [PMID 17369372]. The absence of wound-induced jasmonic acid accumulation in LOX2 antisense plants indicated LOX2 is required for jasmonic acid synthesis [PMID 7567995].
2. 13(S)-HpOTre => H2O + (9Z,13S,15Z)-12,13-epoxyoctadeca-9,11,15-trienoate (EC 4.2.1.92; RXN1F-19)
   enzyme: HPL1, encoded by HPL1
   enzyme: allene oxide synthase, encoded by CYP74A1 (AT5G42650)
3. (9Z,13S,15Z)-12,13-epoxyoctadeca-9,11,15-trienoate => (9S,13S,15Z)-12-oxophyto-10,15-dienoate (EC 5.3.99.6; ALLENE-OXIDE-CYCLASE-RXN)
   enzyme: allene-oxide cyclase, encoded by AT1G13280, AT3G25780, AT3G25760
   enzyme: allene oxide cyclase, encoded by AT3G25770.1; inhibited by vernoleate (competitive), vernolate (competitive)
4. H+ + NADPH + (9S,13S,15Z)-12-oxophyto-10,15-dienoate => NADP+ + (9S,13S,15Z)-12-oxo-10,11-dihydrophyto-15-enoate (EC 1.3.1.42; 12-OXOPHYTODIENOATE-REDUCTASE-RXN)
   enzyme: 12-oxophytodienoate reductase, encoded by AT1G18020, AT1G76690, AT1G09400, AT1G17990
   enzyme: 12-oxophytodienoate reductase, encoded by AT1G76680; evidence: PMID 10872231. Note: Although OPR1 can act on 12-oxophytodienoic acid in vitro, it is not expected to be involved in jasmonic acid biosynthesis based on it low activity with this substrate. OPR3 is expected to be the functional enzyme in this biochemical pathway [PMID 10872231].
   enzyme: 12-oxophytodienoate reductase, encoded by OPR3 (AT2G06050); evidence: PMID 10872231, 10973494. Note: Reduction of the 10,11-double bond in 12-oxophytodienoate (OPDA) is catalyzed by 12-oxophytodienoate reductase (OPR), a flavoprotein reductase. There are three isoenzymes in Arabidopsis, OPR1, OPR2 and OPR3. In vitro enzyme assay of recombinant proteins indicated that OPR1 and OPR2 preferentially catalyzed the reduction of the (9R,13R)-OPDA stereoisomer, whereas OPR3 highly effectively catalyzed the natural (9S,13S)-OPDA and is the isoenzyme relevant to JA biosynthesis [PMID 10872231]. The opr3 mutant plants are sterile but can be rendered fertile by exogenous JA, providing genetic evidence that OPR3 is the only isoform of OPR capable of reducing the correct stereoisomer of OPDA to produce JA required for male gametophyte development [PMID 10973494]. Gene expression of OPR3 was shown rapidly and transiently induced by touch, wind, wounding and UV-irradiation.
5. (9S,13S,15Z)-12-oxo-10,11-dihydrophyto-15-enoate + coenzyme A + ATP => 3-oxo-2-(cis-2'-pentenyl)-cyclopentane-1-octanoyl-CoA + AMP + pyrophosphate (EC 6.2.1; RXN-10695)
   enzyme: 3-oxo-2-(2'-[Z]-pentenyl)cyclopentane-1-octanoate CoA ligase, encoded by OPCL1 (AT1G20510)
6. 3-oxo-2-(cis-2'-pentenyl)-cyclopentane-1-octanoyl-CoA + dioxygen => 3-oxo-2-(cis-2'-pentenyl)-cyclopentane-1-(E-octa-2-enoyl)-CoA + hydrogen peroxide (EC 1.3.3.6; RXN-10696)
   enzyme: OPC8 acyl-CoA oxidase, encoded by ACX1 (AT4G16760.1)
   enzyme: OPC8 acyl-CoA oxidase, encoded by ACX5 (AT2G35690); evidence: PMID 1693398. Note: ACX5 has the capacity to act in the JA biosynthetic pathway in plants lacking "ACX1: however, it seems that this enzyme contributes little to JA biosynthesis in leaves under normal conditions because JA levels are not noticeably reduced in acx5 mutants [PMID 1693398].
7. 3-oxo-2-(cis-2'-pentenyl)-cyclopentane-1-(E-octa-2-enoyl)-CoA + H2O => 3-oxo-2-(cis-2'-pentenyl)-cyclopentane-1-(3R-hydroxyoctanoyl)-CoA (EC 4.2.1; RXN-10697)
   enzyme: OPC8-trans-2-enoyl-CoA hydratase, encoded by AIM1 (AT4G29010)
8. NAD+ + 3-oxo-2-(cis-2'-pentenyl)-cyclopentane-1-(3R-hydroxyoctanoyl)-CoA => NADH + H+ + 3-oxo-2-(cis-2'-pentenyl)-cyclopentane-1-(3-oxooctanoyl)-CoA (EC 1.1.1; RXN-10698)
   enzyme: OPC8-3-hydroxyacyl-CoA dehydrogenase, encoded by AIM1 (AT4G29010)
9. 3-oxo-2-(cis-2'-pentenyl)-cyclopentane-1-(3-oxooctanoyl)-CoA + coenzyme A => 3-oxo-2-(cis-2'-pentenyl)-cyclopentane-1-hexanoyl-CoA + acetyl-CoA (EC 2.3.1.16; RXN-10699)
   enzyme: OPC8-3-ketoacyl-CoA thiolase, encoded by KAT2 (AT2G33150); located in mitochondrion, peroxisome
10. 3-oxo-2-(cis-2'-pentenyl)-cyclopentane-1-hexanoyl-CoA + dioxygen => 3-oxo-2-(cis-2'-pentenyl)-cyclopentane-1-(E-hexa-2-enoyl)-CoA + hydrogen peroxide (EC 1.3.3.6; RXN-10706)
   enzyme: OPC6 acyl-CoA oxidase, encoded by ACX1 (AT4G16760.1)
   enzyme: OPC6 acyl-CoA oxidase, encoded by ACX5 (AT2G35690); evidence: PMID 1693398. Note: ACX5 has the capacity to act in the JA biosynthetic pathway in plants lacking "ACX1: however, it seems that this enzyme contributes little to JA biosynthesis in leaves under normal conditions because JA levels are not noticeably reduced in acx5 mutants [PMID 1693398].
11. 3-oxo-2-(cis-2'-pentenyl)-cyclopentane-1-(E-hexa-2-enoyl)-CoA + H2O => 3-oxo-2-(cis-2'-pentenyl)-cyclopentane-1-(3R-hydroxyhexanoyl)-CoA (EC 4.2.1; RXN-10704)
   enzyme: OPC6-trans-2-enoyl-CoA hydratase, encoded by AIM1 (AT4G29010)
12. NAD+ + 3-oxo-2-(cis-2'-pentenyl)-cyclopentane-1-(3R-hydroxyhexanoyl)-CoA => NADH + H+ + 3-oxo-2-(cis-2'-pentenyl)-cyclopentane-1-(3-oxohexanoyl)-CoA (EC 1.1.1; RXN-10702)
   enzyme: OPC6-3-hydroxyacyl-CoA dehydrogenase, encoded by AIM1 (AT4G29010)
13. 3-oxo-2-(cis-2'-pentenyl)-cyclopentane-1-(3-oxohexanoyl)-CoA + coenzyme A => 3-oxo-2-(cis-2'-pentenyl)-cyclopentane-1-butanoyl-CoA + acetyl-CoA (EC 2.3.1.16; RXN-10700)
   enzyme: OPC6-3-ketoacyl-CoA thiolase, encoded by KAT2 (AT2G33150); located in mitochondrion, peroxisome
14. 3-oxo-2-(cis-2'-pentenyl)-cyclopentane-1-butanoyl-CoA + dioxygen => 3-oxo-2-(cis-2'-pentenyl)-cyclopentane-1-(E-buta-2-enoyl)-CoA + hydrogen peroxide (EC 1.3.3.6; RXN-10707)
   no enzyme is linked to this step in the database
15. 3-oxo-2-(cis-2'-pentenyl)-cyclopentane-1-(E-buta-2-enoyl)-CoA + H2O => 3-oxo-2-(cis-2'-pentenyl)-cyclopentane-1-(3R-hydroxybutanoyl)-CoA (EC 4.2.1; RXN-10705)
   enzyme: OPC4-trans-2-enoyl-CoA hydratase, encoded by AIM1 (AT4G29010)
16. NAD+ + 3-oxo-2-(cis-2'-pentenyl)-cyclopentane-1-(3R-hydroxybutanoyl)-CoA => NADH + H+ + 3-oxo-2-(cis-2'-pentenyl)-cyclopentane-1-(3-oxobutanoyl)-CoA (EC 1.1.1; RXN-10703)
   enzyme: OPC4-3-hydroxyacyl-CoA dehydrogenase, encoded by AIM1 (AT4G29010)
17. 3-oxo-2-(cis-2'-pentenyl)-cyclopentane-1-(3-oxobutanoyl)-CoA + coenzyme A => (+)-7-epi-jasmonoyl-CoA + acetyl-CoA (EC 2.3.1.16; RXN-10701)
   enzyme: OPC4-3-ketoacyl-CoA thiolase, encoded by KAT2 (AT2G33150); located in mitochondrion, peroxisome
18. (+)-7-epi-jasmonoyl-CoA + H2O => H+ + (+)-7-epi-jasmonate + coenzyme A (EC 3.1.2.20; RXN-10708)
   no enzyme is linked to this step in the database
19. (+)-7-epi-jasmonate <=> (-)-jasmonate (RXN-745; spontaneous)

Genes (28): LOX4, LOX2, LOX6, LOX3, HPL1, AOS, AOC4, AOC3, AOC1, AOC2, AT1G18020, OPR1, OPR3, OPR2, AT1G09400, AT1G17990, OPCL1, ACX1, ACX5, AIM1, PKT3, AT1G20480, AT1G20490, AT1G20500, AT4G05160, AT4G19010, 4CL8, AT5G63380
